Text mining of the figure suggests these Homo sapiens genes: TYK2, STAT4, JAK2, STAT3, JAK1, STAT1, STAT2, EGF, IL6, IL20, IL10, IL19

Caption: Schematic representation of the JAK/STAT signaling pathway and inhibition effects of baricitinib. Various cytokines and growth factors can participate in signal transmission through the JAK pathway, including different interleukins (ILs), interferons (INFs α, β, and γ), granulocyte–macrophage colony-stimulating factor (GM-CSF), growth hormone (GH), epidermal growth factor (EGF), and leptin hormone. Interaction between the receptors and ligands leads to phosphorylation of the tyrosine residues of many target proteins by JAK enzymes and affects signal translocation from the extracellular to the intracellular. Then, phosphorylated STATs form dimers (STAT-STAT) can translocate into the nucleus, bind to specific DNA sequences, and transmit extracellular cytokine signals into transcriptional responses
Paper: Baricitinib combination therapy: a narrative review of repurposed Janus kinase inhibitor against severe SARS-CoV-2 infection. Mostafa Akbarzadeh-Khiavi, et al. Infection. 2022;50(2):295-308. PMC8666469, F3
Pathway figure: Baricitinib combination therapy: a narrative review of repurposed Janus kinase inhibitor against severe SARS-CoV-2 infection
